Possible Homo sapiens genes, matched automatically to the figure's text: BMP7, EGFR, EGF, CDH1, TGFBI, CD4

Caption: The activated TGF-β1/Smad pathway initiates the transcription of pro-fibrotic factors when the kidney damaged. At the same time, myofibroblasts in the renal interstitium are activated and produce large amounts of ECM. In response to TGF-β1, renal tubular epithelial cells undergo phenotypic conversion to fibroblasts (type 2 EMT). Immune cells infiltrate in the renal interstitium, triggering the deposition of ECM. Macrophages convert from type M1 to type M2 in response to TGF-β1, promoting fibrosis. BMP-7 activates the phosphorylation of Smad5, which plays a protective role against the TGF-β1/Smad pathway. Blocked G2/M phase of cell cycle in damaged tubular epithelial cells activates the JNK pathway and promotes the production of TGF-β1. Meanwhile, MAPK kinases activated by TGF-β1, p53, EGF, and Wnt/β-catenin pathways are also involved in the renal fibrosis process.
Paper: Molecular mechanisms of histone deacetylases and inhibitors in renal fibrosis progression. Jiayu Wang, et al. Front Mol Biosci. 2022;9:986405. PMC9485629, F1
Pathway figure: Molecular mechanisms of histone deacetylases and inhibitors in renal fibrosis progression
